MNXR161118: Phospholipid: diacylglycerol acyltransferase (20:5(5Z,8Z,11Z,14Z,17Z)/20:5(5Z,8Z,11Z,14Z,17Z)/20:5(5Z,8Z,11Z,14Z,17Z))

Reaction: 1,2-Diacyl-sn-glycerol(20:5(5Z,8Z,11Z,14Z,17Z)/20:5(5Z,8Z,11Z,14Z,17Z)) + Phosphatidylcholine(16:1(9Z)/20:5(5Z,8Z,11Z,14Z,17Z)) = 1-16:1(9Z)-2-lysophosphatidylcholine + Triacylglycerol (20:5(5Z,8Z,11Z,14Z,17Z)/20:5(5Z,8Z,11Z,14Z,17Z)/20:5(5Z,8Z,11Z,14Z,17Z))
Not balanced or not checked.

The same reaction in each source database:
- BiGG PLDAGAT_EPA_EPA_EPA_PC_3_c (Phospholipid: diacylglycerol acyltransferase (20:5(5Z,8Z,11Z,14Z,17Z)/20:5(5Z,8Z,11Z,14Z,17Z)/20:5(5Z,8Z,11Z,14Z,17Z))): 1-16:1(9Z)-2-lysophosphatidylcholine + Triacylglycerol (20:5(5Z,8Z,11Z,14Z,17Z)/20:5(5Z,8Z,11Z,14Z,17Z)/20:5(5Z,8Z,11Z,14Z,17Z)) = 1,2-Diacyl-sn-glycerol(20:5(5Z,8Z,11Z,14Z,17Z)/20:5(5Z,8Z,11Z,14Z,17Z)) + Phosphatidylcholine(16:1(9Z)/20:5(5Z,8Z,11Z,14Z,17Z))
